Organism: Mus musculus
Source: CORUM 5.0

Subunits:
1. Kremen1
2. Tfap2a

Complex: Kremen1-AP-2 complex